Target: MARCHF10
Organism: Homo sapiens
Identifier: Q8NA82
Protein name: Probable E3 ubiquitin-protein ligase MARCHF10

Regulation collected from pathway and interaction resources:
BIRC6+RPS27A complex activates MARCHF10 [SIGNOR; PMID 34199813]
BIRC6+UBA52 complex activates MARCHF10 [SIGNOR; PMID 34199813]
BIRC6+UBB complex activates MARCHF10 [SIGNOR; PMID 34199813]
BIRC6+UBC complex activates MARCHF10 [SIGNOR; PMID 34199813]
RPS27A+UBE2A complex activates MARCHF10 [SIGNOR; PMID 34199813]
RPS27A+UBE2B complex activates MARCHF10 [SIGNOR; PMID 34199813]
RPS27A+UBE2C complex activates MARCHF10 [SIGNOR; PMID 34199813]
RPS27A+UBE2D1 complex activates MARCHF10 [SIGNOR; PMID 34199813]
RPS27A+UBE2D2 complex activates MARCHF10 [SIGNOR; PMID 34199813]
RPS27A+UBE2D3 complex activates MARCHF10 [SIGNOR; PMID 34199813]
RPS27A+UBE2D4 complex activates MARCHF10 [SIGNOR; PMID 34199813]
RPS27A+UBE2E1 complex activates MARCHF10 [SIGNOR; PMID 34199813]
RPS27A+UBE2E2 complex activates MARCHF10 [SIGNOR; PMID 34199813]
RPS27A+UBE2E3 complex activates MARCHF10 [SIGNOR; PMID 34199813]
RPS27A+UBE2G1 complex activates MARCHF10 [SIGNOR; PMID 34199813]
RPS27A+UBE2G2 complex activates MARCHF10 [SIGNOR; PMID 34199813]
RPS27A+UBE2H complex activates MARCHF10 [SIGNOR; PMID 34199813]
RPS27A+UBE2I complex activates MARCHF10 [SIGNOR; PMID 34199813]
RPS27A+UBE2J1 complex activates MARCHF10 [SIGNOR; PMID 34199813]
RPS27A+UBE2J2 complex activates MARCHF10 [SIGNOR; PMID 34199813]
RPS27A+UBE2K complex activates MARCHF10 [SIGNOR; PMID 34199813]
RPS27A+UBE2L3 complex activates MARCHF10 [SIGNOR; PMID 34199813]
RPS27A+UBE2L5 complex activates MARCHF10 [SIGNOR; PMID 34199813]
RPS27A+UBE2L6 complex activates MARCHF10 [SIGNOR; PMID 34199813]
RPS27A+UBE2M complex activates MARCHF10 [SIGNOR; PMID 34199813]
RPS27A+UBE2N complex activates MARCHF10 [SIGNOR; PMID 34199813]
RPS27A+UBE2NL complex activates MARCHF10 [SIGNOR; PMID 34199813]
RPS27A+UBE2Q1 complex activates MARCHF10 [SIGNOR; PMID 34199813]
RPS27A+UBE2Q2 complex activates MARCHF10 [SIGNOR; PMID 34199813]
RPS27A+UBE2R2 complex activates MARCHF10 [SIGNOR; PMID 34199813]
RPS27A+UBE2S complex activates MARCHF10 [SIGNOR; PMID 34199813]
RPS27A+UBE2T complex activates MARCHF10 [SIGNOR; PMID 34199813]
RPS27A+UBE2U complex activates MARCHF10 [SIGNOR; PMID 34199813]
RPS27A+UBE2V1 complex activates MARCHF10 [SIGNOR; PMID 34199813]
RPS27A+UBE2V2 complex activates MARCHF10 [SIGNOR; PMID 34199813]
RPS27A+UBE2W complex activates MARCHF10 [SIGNOR; PMID 34199813]
RPS27A+UBE2Z complex activates MARCHF10 [SIGNOR; PMID 34199813]
UBA52+UBE2A complex activates MARCHF10 [SIGNOR; PMID 34199813]
UBA52+UBE2B complex activates MARCHF10 [SIGNOR; PMID 34199813]
UBA52+UBE2C complex activates MARCHF10 [SIGNOR; PMID 34199813]
UBA52+UBE2D1 complex activates MARCHF10 [SIGNOR; PMID 34199813]
UBA52+UBE2D2 complex activates MARCHF10 [SIGNOR; PMID 34199813]
UBA52+UBE2D3 complex activates MARCHF10 [SIGNOR; PMID 34199813]
UBA52+UBE2D4 complex activates MARCHF10 [SIGNOR; PMID 34199813]
UBA52+UBE2E1 complex activates MARCHF10 [SIGNOR; PMID 34199813]
UBA52+UBE2E2 complex activates MARCHF10 [SIGNOR; PMID 34199813]
UBA52+UBE2E3 complex activates MARCHF10 [SIGNOR; PMID 34199813]
UBA52+UBE2G1 complex activates MARCHF10 [SIGNOR; PMID 34199813]
UBA52+UBE2G2 complex activates MARCHF10 [SIGNOR; PMID 34199813]
UBA52+UBE2H complex activates MARCHF10 [SIGNOR; PMID 34199813]
UBA52+UBE2I complex activates MARCHF10 [SIGNOR; PMID 34199813]
UBA52+UBE2J1 complex activates MARCHF10 [SIGNOR; PMID 34199813]
UBA52+UBE2J2 complex activates MARCHF10 [SIGNOR; PMID 34199813]
UBA52+UBE2K complex activates MARCHF10 [SIGNOR; PMID 34199813]
UBA52+UBE2L3 complex activates MARCHF10 [SIGNOR; PMID 34199813]
UBA52+UBE2L5 complex activates MARCHF10 [SIGNOR; PMID 34199813]
UBA52+UBE2L6 complex activates MARCHF10 [SIGNOR; PMID 34199813]
UBA52+UBE2M complex activates MARCHF10 [SIGNOR; PMID 34199813]
UBA52+UBE2N complex activates MARCHF10 [SIGNOR; PMID 34199813]
UBA52+UBE2NL complex activates MARCHF10 [SIGNOR; PMID 34199813]
UBA52+UBE2Q1 complex activates MARCHF10 [SIGNOR; PMID 34199813]
UBA52+UBE2Q2 complex activates MARCHF10 [SIGNOR; PMID 34199813]
UBA52+UBE2R2 complex activates MARCHF10 [SIGNOR; PMID 34199813]
UBA52+UBE2S complex activates MARCHF10 [SIGNOR; PMID 34199813]
UBA52+UBE2T complex activates MARCHF10 [SIGNOR; PMID 34199813]
UBA52+UBE2U complex activates MARCHF10 [SIGNOR; PMID 34199813]
UBA52+UBE2V1 complex activates MARCHF10 [SIGNOR; PMID 34199813]
UBA52+UBE2V2 complex activates MARCHF10 [SIGNOR; PMID 34199813]
UBA52+UBE2W complex activates MARCHF10 [SIGNOR; PMID 34199813]
UBA52+UBE2Z complex activates MARCHF10 [SIGNOR; PMID 34199813]
UBB+UBE2A complex activates MARCHF10 [SIGNOR; PMID 34199813]
UBB+UBE2B complex activates MARCHF10 [SIGNOR; PMID 34199813]
UBB+UBE2C complex activates MARCHF10 [SIGNOR; PMID 34199813]
UBB+UBE2D1 complex activates MARCHF10 [SIGNOR; PMID 34199813]
UBB+UBE2D2 complex activates MARCHF10 [SIGNOR; PMID 34199813]
UBB+UBE2D3 complex activates MARCHF10 [SIGNOR; PMID 34199813]
UBB+UBE2D4 complex activates MARCHF10 [SIGNOR; PMID 34199813]
UBB+UBE2E1 complex activates MARCHF10 [SIGNOR; PMID 34199813]
UBB+UBE2E2 complex activates MARCHF10 [SIGNOR; PMID 34199813]
UBB+UBE2E3 complex activates MARCHF10 [SIGNOR; PMID 34199813]
UBB+UBE2G1 complex activates MARCHF10 [SIGNOR; PMID 34199813]
UBB+UBE2G2 complex activates MARCHF10 [SIGNOR; PMID 34199813]
UBB+UBE2H complex activates MARCHF10 [SIGNOR; PMID 34199813]
UBB+UBE2I complex activates MARCHF10 [SIGNOR; PMID 34199813]
UBB+UBE2J1 complex activates MARCHF10 [SIGNOR; PMID 34199813]
UBB+UBE2J2 complex activates MARCHF10 [SIGNOR; PMID 34199813]
UBB+UBE2K complex activates MARCHF10 [SIGNOR; PMID 34199813]
UBB+UBE2L3 complex activates MARCHF10 [SIGNOR; PMID 34199813]
UBB+UBE2L5 complex activates MARCHF10 [SIGNOR; PMID 34199813]
UBB+UBE2L6 complex activates MARCHF10 [SIGNOR; PMID 34199813]
UBB+UBE2M complex activates MARCHF10 [SIGNOR; PMID 34199813]
UBB+UBE2N complex activates MARCHF10 [SIGNOR; PMID 34199813]
UBB+UBE2NL complex activates MARCHF10 [SIGNOR; PMID 34199813]
UBB+UBE2Q1 complex activates MARCHF10 [SIGNOR; PMID 34199813]
UBB+UBE2Q2 complex activates MARCHF10 [SIGNOR; PMID 34199813]
UBB+UBE2R2 complex activates MARCHF10 [SIGNOR; PMID 34199813]
UBB+UBE2S complex activates MARCHF10 [SIGNOR; PMID 34199813]
UBB+UBE2T complex activates MARCHF10 [SIGNOR; PMID 34199813]
UBB+UBE2U complex activates MARCHF10 [SIGNOR; PMID 34199813]
UBB+UBE2V1 complex activates MARCHF10 [SIGNOR; PMID 34199813]
UBB+UBE2V2 complex activates MARCHF10 [SIGNOR; PMID 34199813]
UBB+UBE2W complex activates MARCHF10 [SIGNOR; PMID 34199813]
UBB+UBE2Z complex activates MARCHF10 [SIGNOR; PMID 34199813]
UBC+UBE2A complex activates MARCHF10 [SIGNOR; PMID 34199813]
UBC+UBE2B complex activates MARCHF10 [SIGNOR; PMID 34199813]
UBC+UBE2C complex activates MARCHF10 [SIGNOR; PMID 34199813]
UBC+UBE2D1 complex activates MARCHF10 [SIGNOR; PMID 34199813]
UBC+UBE2D2 complex activates MARCHF10 [SIGNOR; PMID 34199813]
UBC+UBE2D3 complex activates MARCHF10 [SIGNOR; PMID 34199813]
UBC+UBE2D4 complex activates MARCHF10 [SIGNOR; PMID 34199813]
UBC+UBE2E1 complex activates MARCHF10 [SIGNOR; PMID 34199813]
UBC+UBE2E2 complex activates MARCHF10 [SIGNOR; PMID 34199813]
UBC+UBE2E3 complex activates MARCHF10 [SIGNOR; PMID 34199813]
UBC+UBE2G1 complex activates MARCHF10 [SIGNOR; PMID 34199813]
UBC+UBE2G2 complex activates MARCHF10 [SIGNOR; PMID 34199813]
UBC+UBE2H complex activates MARCHF10 [SIGNOR; PMID 34199813]
UBC+UBE2I complex activates MARCHF10 [SIGNOR; PMID 34199813]
UBC+UBE2J1 complex activates MARCHF10 [SIGNOR; PMID 34199813]
UBC+UBE2J2 complex activates MARCHF10 [SIGNOR; PMID 34199813]
UBC+UBE2K complex activates MARCHF10 [SIGNOR; PMID 34199813]
UBC+UBE2L3 complex activates MARCHF10 [SIGNOR; PMID 34199813]
UBC+UBE2L5 complex activates MARCHF10 [SIGNOR; PMID 34199813]
UBC+UBE2L6 complex activates MARCHF10 [SIGNOR; PMID 34199813]
UBC+UBE2M complex activates MARCHF10 [SIGNOR; PMID 34199813]
UBC+UBE2N complex activates MARCHF10 [SIGNOR; PMID 34199813]
UBC+UBE2NL complex activates MARCHF10 [SIGNOR; PMID 34199813]
UBC+UBE2Q1 complex activates MARCHF10 [SIGNOR; PMID 34199813]
UBC+UBE2Q2 complex activates MARCHF10 [SIGNOR; PMID 34199813]
UBC+UBE2R2 complex activates MARCHF10 [SIGNOR; PMID 34199813]
UBC+UBE2S complex activates MARCHF10 [SIGNOR; PMID 34199813]
UBC+UBE2T complex activates MARCHF10 [SIGNOR; PMID 34199813]
UBC+UBE2U complex activates MARCHF10 [SIGNOR; PMID 34199813]
UBC+UBE2V1 complex activates MARCHF10 [SIGNOR; PMID 34199813]
UBC+UBE2V2 complex activates MARCHF10 [SIGNOR; PMID 34199813]
UBC+UBE2W complex activates MARCHF10 [SIGNOR; PMID 34199813]
UBC+UBE2Z complex activates MARCHF10 [SIGNOR; PMID 34199813]
AR (Androgen receptor) regulates transcription of MARCHF10 [HTRIdb; PMID 20610535]

Intercellular roles and location: intracellular